Relations of Homo sapiens HMGCS2 in PathBank, through Pathway Commons
Pathway Commons derived these pairs by rule from the database's reactions. Any PMIDs belong to those reactions, and may not test the pair.

HMGCS2 catalyses a step that follows the step catalysed by ACLY [PMID 1358203, 2295639, 7893153, 22718913]; ACSS1 [PMID 4326157, 7893153, 11150295, 11479731, 16788062, 17762044]; ACSS2 [PMID 1358203, 7893153, 10843999, 12623130]; ALDH4A1; CRAT [PMID 3759988, 7893153]; DLAT [PMID 3174635, 9045657, 11479731, 16049940]; HADHA [PMID 1550553, 11479731]; HADHB [PMID 1550553, 7649996, 7775433, 7893153, 7923814, 9469587 and 13 more]; PDHA1 [PMID 3174635, 7893153, 9045657, 11479731, 12372595, 16049940 and 1 more]; PDHB [PMID 3174635, 7893153, 9045657, 11479731, 12372595, 16049940 and 1 more].
HMGCS2 catalyses a step that precedes the step catalysed by ACSL1 [PMID 1358203, 1531127, 7893153, 9784915, 10479480, 10548543 and 3 more]; ACSM2B [PMID 3705620, 5862532, 10434065, 11470804, 11479731, 12616642]; ACSS1 [PMID 4326157, 7893153, 11150295, 11479731, 16788062, 17762044]; ACSS2 [PMID 1358203, 7893153, 10843999, 12623130]; ACSS3 [PMID 7893153, 11479731, 16788062, 17762044]; CPT2 [PMID 44, 1358203, 1528846, 1988962, 3955080, 7551818 and 35 more]; CRAT [PMID 3759988, 7893153, 11257506]; DHTKD1 [PMID 2188967, 7893153, 9727038, 11479731, 11752427, 15946682 and 1 more]; DLAT [PMID 3174635, 9045657, 11479731, 16049940]; DLST [PMID 1542694, 2188967, 7893153, 8076640, 9727038, 11479731 and 4 more]; HADHA [PMID 1550553, 11479731]; HADHB [PMID 1550553, 7639525, 7649996, 7775433, 7893153, 7923814 and 12 more]; PDHA1 [PMID 3174635, 7893153, 9045657, 11479731, 12372595, 16049940 and 1 more]; PDHB [PMID 3174635, 7893153, 9045657, 11479731, 12372595, 16049940 and 1 more]; SLC27A2 [PMID 1358203, 7893153, 10198260, 11591435, 16357361, 16868315 and 3 more]; SUCLG1 [PMID 7893153, 9765291, 13783048]; SUCLG2 [PMID 7893153, 9765291, 13783048].